MNXR160958: Phospholipase A2 (20:5(5Z,8Z,11Z,14Z,17Z)/20:5(5Z,8Z,11Z,14Z,17Z)) (phosphatidylethanolamine)

Reaction: 1-20:5(5Z,8Z,11Z,14Z,17Z)-2-lysophosphatidylethanolamine (MNXM1091657) + (5Z,8Z,11Z,14Z,17Z)-eicosapentaenoate (MNXM727959) = Phosphatidylethanolamine(20:5(5Z,8Z,11Z,14Z,17Z)/20:5(5Z,8Z,11Z,14Z,17Z)) (MNXM1093898) + H2O (WATER)
Not balanced or not checked.
Compounds:
- 1-20:5(5Z,8Z,11Z,14Z,17Z)-2-lysophosphatidylethanolamine (MNXM1091657; biggM:1agpe205)
- (5Z,8Z,11Z,14Z,17Z)-eicosapentaenoate (MNXM727959; chebi:58562), C20H29O2, charge -1, SMILES CC/C=C\C/C=C\C/C=C\C/C=C\C/C=C\CCCC(=O)[O-]
- Phosphatidylethanolamine(20:5(5Z,8Z,11Z,14Z,17Z)/20:5(5Z,8Z,11Z,14Z,17Z)) (MNXM1093898; biggM:pe205n3)
- H2O (WATER; mnx:WATER), H2O, charge 0, SMILES [H]O[H]

The same reaction in each source database:
- BiGG PLA2PE_EPA_EPA_c (Phospholipase A2 (20:5(5Z,8Z,11Z,14Z,17Z)/20:5(5Z,8Z,11Z,14Z,17Z)) (phosphatidylethanolamine)): H+ + Timnodonic acid C20:5, n-3 + 1-20:5(5Z,8Z,11Z,14Z,17Z)-2-lysophosphatidylethanolamine = H2O H2O + Phosphatidylethanolamine(20:5(5Z,8Z,11Z,14Z,17Z)/20:5(5Z,8Z,11Z,14Z,17Z))
